Relations of Homo sapiens HMGCS1 in HumanCyc, through Pathway Commons
The pairs below are inferred automatically from reactions and complexes. Any citations are for those, not for the pair itself.

HMGCS1 catalyses a step that follows the step catalysed by AACS [PMID 1358203, 7061490, 7913309, 10843999, 12623130, 20102333 and 1 more]; ABHD14B [PMID 7913309, 31478652]; ACAA1 [PMID 6766863, 7913309, 11330072]; ACAA2 [PMID 7913309, 18371312]; ACLY [PMID 1358203, 1371749, 2295639, 7913309, 22102020, 22718913 and 5 more]; ACSS1 [PMID 7913309]; ACSS2 [PMID 1358203, 7913309, 10843999, 12623130]; ACSS3 [PMID 7913309]; ALDH1B1 [PMID 7913309]; ALDH3A1 [PMID 7913309]; ALDH3B1 [PMID 7913309]; ALDH3B2 [PMID 7913309]; ALDH6A1 [PMID 1527093, 7913309]; HADHB [PMID 7913309]; MLYCD [PMID 1358203, 7913309, 10455107]; OXCT1 [PMID 6016620, 7913309]; SCP2 [PMID 7913309, 10706581].
HMGCS1 catalyses a step that precedes the step catalysed by AACS [PMID 1358203, 7061490, 7913309, 10843999, 12623130, 20102333 and 1 more]; ABHD14B [PMID 7913309, 31478652]; ACAA1 [PMID 6766863, 7913309, 11330072]; ACAA2 [PMID 7913309, 18371312]; ACLY [PMID 1358203, 1371749, 2295639, 7913309, 22102020, 22718913 and 5 more]; ACSBG1 [PMID 7913309, 10954726, 12975357, 16371355]; ACSBG2 [PMID 1358203, 7913309, 10954726, 12975357, 16371355, 16868315 and 1 more]; ACSF3 [PMID 7913309, 21846720]; ACSL1 [PMID 1358203, 1531127, 7913309, 10548543, 15292367, 17379924 and 1 more]; ACSL3 [PMID 1358203, 1531127, 7913309, 10548543, 11889465, 12525535 and 5 more]; ACSL6 [PMID 7913309, 10548543, 15655248, 17379924, 17681178]; ACSM1 [PMID 7913309, 10434065, 11470804]; ACSM3 [PMID 7913309]; ACSM4 [PMID 7913309]; ACSM5 [PMID 7913309]; ACSM6 [PMID 7913309]; ACSS1 [PMID 7913309]; ACSS2 [PMID 1358203, 7913309, 10843999, 12623130]; ACSS3 [PMID 7913309]; ALDH1B1 [PMID 7913309]; ALDH3A1 [PMID 1358203, 6884990, 7913309, 12810727]; ALDH3B1 [PMID 1358203, 6884990, 7913309, 12810727]; ALDH3B2 [PMID 1358203, 6884990, 7913309, 12810727]; ALDH6A1 [PMID 1527093, 7913309, 10947204]; BCKDHA [PMID 2365818, 3718468, 7913309, 9621512].
HMGCS1 catalyses a step that precedes the step catalysed by BCKDHB [PMID 2365818, 3718468, 7913309, 9621512]; CPT1A [PMID 44, 1358203, 3955080, 7551818, 7913309, 7977144 and 31 more]; CPT1B [PMID 44, 1358203, 3955080, 7551818, 7913309, 7977144 and 31 more]; CPT1C [PMID 44, 1358203, 3955080, 7551818, 7913309, 7977144 and 30 more]; CPT2 [PMID 44, 1358203, 1528846, 3955080, 7551818, 7913309 and 31 more]; DBT [PMID 2365818, 3718468, 7913309, 9621512]; DHTKD1 [PMID 7913309, 23141293]; DLD [PMID 2365818, 3718468, 7913309, 9621512]; HADHB [PMID 7639525, 7913309]; SCP2 [PMID 7913309, 10706581]; SLC27A2 [PMID 1358203, 7913309, 10198260, 10479480, 10749848, 11591435 and 7 more]; SLC27A4 [PMID 9, 2009, 1358203, 7913309, 10518211, 12856180 and 6 more]; SLC27A5 [PMID 1358203, 7913309, 10479480, 10749848, 11980911, 16357361 and 3 more].